A KEGG ortholog group

[Reactions catalysed]
* Acetaldehyde + CoA + NAD+ <=> Acetyl-CoA + NADH + H+ (R00228)
* Primary alcohol + NAD+ <=> Aldehyde + NADH + H+ (R00623)
* Ethanol + NAD+ <=> Acetaldehyde + NADH + H+ (R00754)
* Butanal + CoA + NAD+ <=> Butanoyl-CoA + NADH + H+ (R01172)
* 3,4-Dihydroxyphenylethyleneglycol + NAD+ <=> 3,4-Dihydroxymandelaldehyde + NADH + H+ (R04880)
* trans-3-Chloro-2-propene-1-ol + NAD+ <=> trans-3-Chloroallyl aldehyde + NADH + H+ (R05233)
* cis-3-Chloro-2-propene-1-ol + NAD+ <=> cis-3-Chloroallyl aldehyde + NADH + H+ (R05234)
* 1-Hydroxymethylnaphthalene + NAD+ <=> 1-Naphthaldehyde + NADH + H+ (R06917)
* (2-Naphthyl)methanol + NAD+ <=> 2-Naphthaldehyde + NADH + H+ (R06927)

[Pathways]
* Glycolysis / Gluconeogenesis (map00010)
* Fatty acid degradation (map00071)
* Tyrosine metabolism (map00350)
* Pyruvate metabolism (map00620)
* Chloroalkane and chloroalkene degradation (map00625)
* Naphthalene degradation (map00626)
* Butanoate metabolism (map00650)
* Metabolic pathways (map01100)
* Biosynthesis of secondary metabolites (map01110)
* Microbial metabolism in diverse environments (map01120)
* Degradation of aromatic compounds (map01220)
* Amoebiasis (map05146)

[Functional classification]
* Enzymes > 1. Oxidoreductases > 1.1  Acting on the CH-OH group of donors > 1.1.1  With NAD+ or NADP+ as acceptor > 1.1.1.1  alcohol dehydrogenase
* Enzymes > 1. Oxidoreductases > 1.2  Acting on the aldehyde or oxo group of donors > 1.2.1  With NAD+ or NADP+ as acceptor > 1.2.1.10  acetaldehyde dehydrogenase (acetylating)

The ortholog described above: acetaldehyde dehydrogenase / alcohol dehydrogenase
KEGG ortholog K04072
Symbol: adhE
EC: 1.2.1.10, 1.1.1.1

[Genes in model organisms]
* Escherichia coli K-12 MG1655: adhE

[Cross-references]
* COG: COG1012
* GO: 0008774 0004022

[References]
* Goodlove PE et al. Cloning and sequence analysis of the fermentative alcohol-dehydrogenase-encoding gene of Escherichia coli. Gene 85:209-14 (1989) PMID:2695398
